OptFlux repository model iWV1314: Pentose and glucuronate interconversions
Organism: an organism that the file does not name
9 reactions and 7 genes.

1. Mannonate dehydratase (r177), EC 4.2.1.8
   D-mannonate_C6H12O7 <=> H2O_H2O + 2-deoxy-D-gluconic acid_C6H12O6  (cytosol)

2. 2-deoxy-D-gluconate 3-dehydrogenase (r178), EC 1.1.1.125
   2-deoxy-D-gluconic acid_C6H12O6 + NAD(+)_C21H27N7O14P2 <=> NADH_C21H29N7O14P2 + 3-dehydro-2-deoxy-D-gluconate_C6H10O6  (cytosol)
   Genes: AO090011000374

3. 2-deoxy-D-gluconate 3-dehydrogenase (r179), EC 1.1.1.125
   2-deoxy-D-gluconic acid_C6H12O6 + NAD(+)_C21H27N7O14P2 <=> NADH_C21H29N7O14P2 + 3-dehydro-2-deoxy-D-gluconate_C6H10O6  (cytosol)
   Genes: AO090003000277

4. D-mannonate oxidoreductase (r176), EC 1.1.1.57
   NADH_C21H29N7O14P2 + D-fructuronate_C6H9O7 <=> D-mannonate_C6H12O7 + NAD(+)_C21H27N7O14P2  (cytosol)
   Genes: AO090011000230

5. UDP-glucose dehydrogenase (r171), EC 1.1.1.22
   H2O_H2O + UDP-glucose_C15H24N2O17P2 + 2 NAD(+)_C21H27N7O14P2 => 2 NADH_C21H29N7O14P2 + UDP-D-glucuronate_C15H22N2O18P2  (cytosol)
   Genes: AO090005000972

6. UDP-glucuronosyltransferase (r172), EC 2.4.1.17
   H2O_H2O + UDP-D-glucuronate_C15H22N2O18P2 => beta-D-glucosiduronic acids_C6H9O7R + UDP_C9H14N2O12P2  (cytosol)
   Genes: AO090020000680

7. Beta-glucuronidase (r173), EC 3.2.1.31
   H2O_H2O + beta-D-glucosiduronic acids_C6H9O7R => D-glucuronate_C6H9O7  (cytosol)
   Genes: AO090038000009

8. Glucuronate isomerase (r175), EC 5.3.1.12
   D-glucuronate_C6H9O7 <=> D-fructuronate_C6H9O7  (cytosol)

9. Alpha-glucuronidase (r174), EC 3.2.1.31
   H2O_H2O + beta-D-glucosiduronic acids_C6H9O7R => D-glucuronate_C6H9O7  (cytosol)
   Genes: AO090026000127

Genes: AO090011000374, AO090003000277, AO090038000009, AO090026000127, AO090011000230, AO090005000972, AO090020000680